# L10_leader - Pasteurellales

Organism: Pasteurellales
Source: RegPrecise 3
Regulator type: RNA regulatory element
Genomes: Haemophilus influenzae Rd KW20 (2 genes); Haemophilus somnus 2336 (2 genes); Aggregatibacter aphrophilus NJ8700 (2 genes)

Regulated gene orthologs, most conserved first:
- rplJ (LSU ribosomal protein L10p (P0)): 3 of 3 genomes (HI0640, HSM_0038, NT05HA_1815)
- rplL (LSU ribosomal protein L7/L12 (P1/P2)): 3 of 3 genomes (HI0641, HSM_0039, NT05HA_1814)

Biological process: Ribosome biogenesis
Regulator family: RF00557
